A KEGG ortholog group

Functional classification
- KEGG Orthology (KO) > Not Included in Pathway or Brite > Unclassified: genetic information processing > Viral proteins

The ortholog described above: Mimiviridae putative DNA polymerase family X
KEGG ortholog K26666
